Regulog: TPP - Enterobacteriales
Species: Enterobacteriales
Database: RegPrecise 3
Biological process: Thiamine biosynthesis
Effector: Thiamine pyrophosphate
Regulator family: RF00059
Regulator type: RNA regulatory element
Genomes: Salmonella typhimurium LT2 (11 genes); Yersinia pestis KIM (9 genes); Erwinia carotovora subsp. atroseptica SCRI1043 (11 genes); Photorhabdus luminescens subsp. laumondii TTO1 (9 genes); Klebsiella pneumoniae subsp. pneumoniae MGH 78578 (14 genes); Citrobacter koseri ATCC BAA-895 (11 genes); Serratia proteamaculans 568 (15 genes); Enterobacter sp. 638 (11 genes); Edwardsiella tarda EIB202 (7 genes); Escherichia coli str. K-12 substr. MG1655 (11 genes); Proteus mirabilis HI4320 (10 genes); Erwinia amylovora ATCC 49946 (11 genes)

Regulated gene orthologs, most conserved first:
- thiB (Thiamin ABC transporter, substrate-binding component): 12 of 12 genomes (STM0108, y3651, ECA3844, plu0619, KPN_00067, CKO_03314, Spro_0737, Ent638_0615, ETAE_0610, b0068, PMI2322, EAM_0677)
- thiP (Thiamin ABC transporter, transmembrane component): 12 of 12 genomes (STM0107, y3652, ECA3845, plu0618, KPN_00066, CKO_03315, Spro_0736, Ent638_0614, ETAE_0609, b0067, PMI2323, EAM_0676)
- thiQ (Thiamin ABC transporter, ATPase component / Thiamine transport ATP-binding protein thiQ): 12 of 12 genomes (STM0106, y3653, ECA3846, plu0617, KPN_00065, CKO_03316, Spro_0735, Ent638_0613, ETAE_0608, b0066, PMI2324, EAM_0675)
- thiC (Phosphomethylpyrimidine synthase ThiC): 12 of 12 genomes (STM4164, y0491, ECA0232, plu0486, KPN_04376, CKO_02992, Spro_0284, Ent638_0207, ETAE_0178, b3994, PMI2777, EAM_0240)
- thiE (Thiamin-phosphate pyrophosphorylase (EC 2.5.1.3)): 12 of 12 genomes (STM4163, y0490, ECA0231, plu0485, KPN_04375, CKO_02993, Spro_0283, Ent638_0206, ETAE_0177, b3993, PMI2778, EAM_0239)
- thiD (Phosphomethylpyrimidine kinase (EC 2.7.4.7)): 11 of 12 genomes (STM2146, y1373, ECA3196, KPN_02550, CKO_00681, Spro_3577, Ent638_2710, ETAE_1059, b2103, PMI1593, EAM_2192)
- thiF (Sulfur carrier protein adenylyltransferase ThiF): 11 of 12 genomes (STM4162, y0489, ECA0230, plu0484, KPN_04374, CKO_02994, Spro_0282, Ent638_0205, b3992, PMI2779, EAM_P117)
- thiG (Thiazole synthase): 11 of 12 genomes (STM4160, y0488, ECA0229, plu0482, KPN_04372, CKO_02996, Spro_0280, Ent638_0203, b3991, PMI2781, EAM_P118)
- thiS (Sulfur carrier protein ThiS): 10 of 12 genomes (STM4161, ECA0229A, plu0483, KPN_04373, CKO_02995, Spro_0281, Ent638_0204, b4407, PMI2780, EAM_P119)
- thiH (2-iminoacetate synthase (EC 1.3.99.n2)): 10 of 12 genomes (STM4159, y0487, ECA0228, plu0481, KPN_04371, CKO_02997, Spro_0279, Ent638_0202, b3990, PMI2782)
- thiM (Hydroxyethylthiazole kinase (EC 2.7.1.50)): 9 of 12 genomes (STM2147, ECA3197, KPN_02551, CKO_00680, Spro_3578, Ent638_2711, ETAE_1058, b2104, EAM_2193)
- tenA (4-amino-5-aminomethyl-2-methylpyrimidine hydrolase TenA): 2 of 12 genomes (KPN_01799, Spro_3122)
- thiZ (Hydroxymethylpyrimidine ABC transporter, ATPase component): 2 of 12 genomes (KPN_01800, Spro_3123)
- thiX (Hydroxymethylpyrimidine ABC transporter, transmembrane component): 2 of 12 genomes (KPN_01801, Spro_3124)
- thiY (Hydroxymethylpyrimidine ABC transporter, substrate-binding component): 1 of 12 genomes (Spro_3125)
- thiO (Glycine oxidase ThiO (EC 1.4.3.19)): 1 of 12 genomes (EAM_P120)
